Selenocysteine selenate (cpd03403) in ModelSEED biochemistry

formula C3H7NO4Se, charge 2, mass 200.0

Formed in:
- O2- + Selenocysteine <=> Selenocysteine selenate (rxn03376)
- Selenocysteine <=> Selenocysteine selenate (rxn06816)